Organism: Oryza sativa subsp. japonica (Rice)

Sub-pathway: 3,4',5-trihydroxystilbene from trans-4-coumarate
Step 1 of 2: 4-coumarate--CoA ligase 1, gene 4CL1 (Os08g0245200), UniProt P17814, EC 6.2.1.12, 6.2.1.34
  (E)-ferulate + ATP + CoA => (E)-feruloyl-CoA + AMP + diphosphate [RHEA:36251] PMID:21807887, PMID:23246835
  (E)-4-coumarate + ATP + CoA => (E)-4-coumaroyl-CoA + AMP + diphosphate [RHEA:19641] PMID:21807887, PMID:23246835
  (E)-cinnamate + ATP + CoA => (E)-cinnamoyl-CoA + AMP + diphosphate [RHEA:64788] PMID:21807887, PMID:23246835
  (E)-caffeate + ATP + CoA => (E)-caffeoyl-CoA + AMP + diphosphate [RHEA:36299] PMID:21807887, PMID:23246835
  (E)-ferulate + ATP + H(+) => (E)-feruloyl-AMP + diphosphate [RHEA:72439] PMID:21807887, PMID:23246835
  (E)-feruloyl-AMP + CoA => (E)-feruloyl-CoA + AMP + H(+) [RHEA:72443] PMID:21807887, PMID:23246835
  (E)-4-coumarate + ATP + H(+) => (E)-4-coumaroyl-AMP + diphosphate [RHEA:72419] PMID:21807887, PMID:23246835
  (E)-4-coumaroyl-AMP + CoA => (E)-4-coumaroyl-CoA + AMP + H(+) [RHEA:72423] PMID:21807887, PMID:23246835
  (E)-caffeate + ATP + H(+) => (E)-caffeoyl-AMP + diphosphate [RHEA:72431] PMID:21807887, PMID:23246835
  (E)-caffeoyl-AMP + CoA => (E)-caffeoyl-CoA + AMP + H(+) [RHEA:72435] PMID:21807887, PMID:23246835
  Cofactors: Mg(2+)
  Evidence for the pathway: curator inference
Step 1 of 2: 4-coumarate--CoA ligase 2, gene 4CL2 (Os02g0697400), UniProt Q42982, EC 6.2.1.12, 6.2.1.34
  (E)-ferulate + ATP + CoA => (E)-feruloyl-CoA + AMP + diphosphate [RHEA:36251] PMID:21807887, PMID:23246835
  (E)-4-coumarate + ATP + CoA => (E)-4-coumaroyl-CoA + AMP + diphosphate [RHEA:19641] PMID:21807887, PMID:23246835
  (E)-caffeate + ATP + CoA => (E)-caffeoyl-CoA + AMP + diphosphate [RHEA:36299] PMID:21807887, PMID:23246835
  (E)-cinnamate + ATP + CoA => (E)-cinnamoyl-CoA + AMP + diphosphate [RHEA:64788] PMID:21807887, PMID:23246835
  (E)-ferulate + ATP + H(+) => (E)-feruloyl-AMP + diphosphate [RHEA:72439] PMID:21807887, PMID:23246835
  (E)-feruloyl-AMP + CoA => (E)-feruloyl-CoA + AMP + H(+) [RHEA:72443] PMID:21807887, PMID:23246835
  (E)-4-coumarate + ATP + H(+) => (E)-4-coumaroyl-AMP + diphosphate [RHEA:72419] PMID:21807887, PMID:23246835
  (E)-4-coumaroyl-AMP + CoA => (E)-4-coumaroyl-CoA + AMP + H(+) [RHEA:72423] PMID:21807887, PMID:23246835
  (E)-caffeate + ATP + H(+) => (E)-caffeoyl-AMP + diphosphate [RHEA:72431] PMID:21807887, PMID:23246835
  (E)-caffeoyl-AMP + CoA => (E)-caffeoyl-CoA + AMP + H(+) [RHEA:72435] PMID:21807887, PMID:23246835
  Cofactors: Mg(2+)
  Function: Involved in the phenylpropanoid metabolism by mediating the activation of a number of hydroxycinnamates for the biosynthesis of monolignols and other phenolic secondary metabolites (PubMed:21807887, PubMed:23246835). Catalyzes the formation of CoA esters of cinnamate, 4-coumarate, caffeate and ferulate (PubMed:21807887, PubMed:23246835). Is more efficient with substrates in the following order: ferulate > 4-coumarate > caffeate > cinnamate (PubMed:21807887). Cannot convert sinapate to its corresponding CoA ester (PubMed:21807887, PubMed:23246835). Follows a two-step reaction mechanism, wherein the carboxylate substrate first undergoes adenylation by ATP, followed by a thioesterification in the presence of CoA to yield the final CoA thioester (By similarity).
  Evidence for the pathway: curator inference
Step 1 of 2: 4-coumarate--CoA ligase 3, gene 4CL3 (Os02g0177600), UniProt Q6ETN3, EC 6.2.1.12, 6.2.1.34
  (E)-ferulate + ATP + CoA => (E)-feruloyl-CoA + AMP + diphosphate [RHEA:36251] PMID:21807887, PMID:23246835
  (E)-4-coumarate + ATP + CoA => (E)-4-coumaroyl-CoA + AMP + diphosphate [RHEA:19641] PMID:21807887, PMID:23246835
  (E)-caffeate + ATP + CoA => (E)-caffeoyl-CoA + AMP + diphosphate [RHEA:36299] PMID:21807887, PMID:23246835
  (E)-cinnamate + ATP + CoA => (E)-cinnamoyl-CoA + AMP + diphosphate [RHEA:64788] PMID:21807887, PMID:23246835
  (E)-ferulate + ATP + H(+) => (E)-feruloyl-AMP + diphosphate [RHEA:72439] PMID:21807887, PMID:23246835
  (E)-feruloyl-AMP + CoA => (E)-feruloyl-CoA + AMP + H(+) [RHEA:72443] PMID:21807887, PMID:23246835
  (E)-4-coumarate + ATP + H(+) => (E)-4-coumaroyl-AMP + diphosphate [RHEA:72419] PMID:21807887, PMID:23246835
  (E)-4-coumaroyl-AMP + CoA => (E)-4-coumaroyl-CoA + AMP + H(+) [RHEA:72423] PMID:21807887, PMID:23246835
  (E)-caffeate + ATP + H(+) => (E)-caffeoyl-AMP + diphosphate [RHEA:72431] PMID:21807887, PMID:23246835
  (E)-caffeoyl-AMP + CoA => (E)-caffeoyl-CoA + AMP + H(+) [RHEA:72435] PMID:21807887, PMID:23246835
  Cofactors: Mg(2+)
  Function: Involved in the phenylpropanoid metabolism by mediating the activation of a number of hydroxycinnamates for the biosynthesis of monolignols and other phenolic secondary metabolites (PubMed:21807887, PubMed:23246835). Catalyzes the formation of CoA esters of cinnamate, 4-coumarate, caffeate and ferulate (PubMed:21807887, PubMed:23246835). Is more efficient with substrates in the following order: ferulate > 4-coumarate > caffeate > cinnamate (PubMed:21807887). Possesses very high activity compared to 4CL1, 4CL2, 4CL4 and 4CL5 (PubMed:21807887). Cannot convert sinapate to its corresponding CoA ester (PubMed:21807887, PubMed:23246835). May play a role in the synthesis of lignin as well as other phenolic compounds (PubMed:21807887). Follows a two-step reaction mechanism, wherein the carboxylate substrate first undergoes adenylation by ATP, followed by a thioesterification in the presence of CoA to yield the final CoA thioester (By similarity).
  Evidence for the pathway: curator inference
Step 1 of 2: 4-coumarate--CoA ligase 4, gene 4CL4 (Os06g0656500), UniProt Q67W82, EC 6.2.1.12, 6.2.1.34
  (E)-4-coumarate + ATP + CoA => (E)-4-coumaroyl-CoA + AMP + diphosphate [RHEA:19641] PMID:21807887, PMID:23246835
  (E)-ferulate + ATP + CoA => (E)-feruloyl-CoA + AMP + diphosphate [RHEA:36251] PMID:21807887, PMID:23246835
  (E)-caffeate + ATP + CoA => (E)-caffeoyl-CoA + AMP + diphosphate [RHEA:36299] PMID:21807887, PMID:23246835
  (E)-cinnamate + ATP + CoA => (E)-cinnamoyl-CoA + AMP + diphosphate [RHEA:64788] PMID:21807887, PMID:23246835
  (E)-4-coumarate + ATP + H(+) => (E)-4-coumaroyl-AMP + diphosphate [RHEA:72419] PMID:21807887, PMID:23246835
  (E)-4-coumaroyl-AMP + CoA => (E)-4-coumaroyl-CoA + AMP + H(+) [RHEA:72423] PMID:21807887, PMID:23246835
  (E)-caffeate + ATP + H(+) => (E)-caffeoyl-AMP + diphosphate [RHEA:72431] PMID:21807887, PMID:23246835
  (E)-caffeoyl-AMP + CoA => (E)-caffeoyl-CoA + AMP + H(+) [RHEA:72435] PMID:21807887, PMID:23246835
  (E)-ferulate + ATP + H(+) => (E)-feruloyl-AMP + diphosphate [RHEA:72439] PMID:21807887, PMID:23246835
  (E)-feruloyl-AMP + CoA => (E)-feruloyl-CoA + AMP + H(+) [RHEA:72443] PMID:21807887, PMID:23246835
  Cofactors: Mg(2+)
  Location: Cytoplasm
  Evidence for the pathway: curator inference
Step 1 of 2: 4-coumarate--CoA ligase 5, gene 4CL5 (Os08g0448000), UniProt Q6ZAC1, EC 6.2.1.12, 6.2.1.34
  (E)-ferulate + ATP + CoA => (E)-feruloyl-CoA + AMP + diphosphate [RHEA:36251] PMID:21807887, PMID:23246835
  (E)-4-coumarate + ATP + CoA => (E)-4-coumaroyl-CoA + AMP + diphosphate [RHEA:19641] PMID:21807887, PMID:23246835
  (E)-sinapate + ATP + CoA => (E)-sinapoyl-CoA + AMP + diphosphate [RHEA:72587] PMID:21807887
  (E)-caffeate + ATP + CoA => (E)-caffeoyl-CoA + AMP + diphosphate [RHEA:36299] PMID:21807887, PMID:23246835
  (E)-cinnamate + ATP + CoA => (E)-cinnamoyl-CoA + AMP + diphosphate [RHEA:64788] PMID:21807887, PMID:23246835
  (E)-ferulate + ATP + H(+) => (E)-feruloyl-AMP + diphosphate [RHEA:72439] PMID:21807887, PMID:23246835
  (E)-feruloyl-AMP + CoA => (E)-feruloyl-CoA + AMP + H(+) [RHEA:72443] PMID:21807887, PMID:23246835
  (E)-4-coumarate + ATP + H(+) => (E)-4-coumaroyl-AMP + diphosphate [RHEA:72419] PMID:21807887, PMID:23246835
  (E)-4-coumaroyl-AMP + CoA => (E)-4-coumaroyl-CoA + AMP + H(+) [RHEA:72423] PMID:21807887, PMID:23246835
  (E)-sinapate + ATP + H(+) => (E)-sinapoyl-AMP + diphosphate [RHEA:72603] PMID:21807887
  (E)-sinapoyl-AMP + CoA => (E)-sinapoyl-CoA + AMP + H(+) [RHEA:72607] PMID:21807887
  (E)-caffeate + ATP + H(+) => (E)-caffeoyl-AMP + diphosphate [RHEA:72431] PMID:21807887, PMID:23246835
  (E)-caffeoyl-AMP + CoA => (E)-caffeoyl-CoA + AMP + H(+) [RHEA:72435] PMID:21807887, PMID:23246835
  Cofactors: Mg(2+)
  Evidence for the pathway: curator inference

Pathway: 3,4',5-trihydroxystilbene biosynthesis (phytoalexin biosynthesis) in Oryza sativa subsp. japonica (Rice).
